A KEGG ortholog group

Pathways:
Yersinia infection (map05135)

Functional classification:
KEGG Orthology (KO) > Brite Hierarchies > Protein families: signaling and cellular processes > Transporters
Transporters > Other transporters > Pores ion channels

Name of this ortholog: transloator
KEGG ortholog K23475
Symbol: yopB, popB, aopB

Genes in model organisms:
Pseudomonas aeruginosa PAO1: popB

Cross-references:
COG: COG5613
TC: 1.C.36.2

References:
Montagner C et al. Translocators YopB and YopD from Yersinia enterocolitica form a multimeric integral membrane complex in eukaryotic cell membranes. J Bacteriol 193:6923-8 (2011) doi:10.1128/JB.05555-11
